remdesivir
Homo sapiens, Comparative Toxicogenomics Database, MeSH C000606551

Remdesivir results in increased expression of protein:
- BAX, BCL2L11, FOXO3, H2AX, PARP1 (PMID 35417658)

Remdesivir results in decreased expression of protein:
- BCL2, CASP3, CASP7, MKI67 (PMID 35417658)

Remdesivir results in increased phosphorylation of protein:
- ATM (PMID 35417658)

Interactions in context:
- ACHE protein results in increased hydrolysis of remdesivir (PMID 34774545)
- BCHE protein results in increased hydrolysis of remdesivir (PMID 34774545)
- CES1 protein results in increased hydrolysis of remdesivir (PMID 34774545)
- Simvastatin inhibits the reaction [CES1 protein results in increased hydrolysis of remdesivir] (PMID 34774545)
- CTSA protein results in increased hydrolysis of remdesivir (PMID 34774545)

Effects on cell and tissue processes:
- Acetylcysteine inhibits the reaction [remdesivir results in increased apoptotic process], in Ovary, Cell Line, Tumor (PMID 35417658)
- remdesivir results in increased apoptotic process, in Ovary, Cell Line, Tumor (PMID 35417658)
- remdesivir results in decreased cell population proliferation, in Ovary, Cell Line, Tumor (PMID 35417658)
- [remdesivir results in decreased cell population proliferation] which results in decreased expression of MKI67 protein, in Ovary, Cell Line, Tumor (PMID 35417658)
- remdesivir results in decreased cellular metabolic process, in Ovary, Cell Line, Tumor (PMID 35417658)
- remdesivir results in decreased cellular metabolic process, in Blastocyst, Stem Cells, Cell Line (PMID 35605700)
- remdesivir results in increased cysteine-type endopeptidase activity, in Ovary, Cell Line, Tumor (PMID 35417658)
- remdesivir results in increased mitochondrial depolarization, in Ovary, Cell Line, Tumor, Mitochondria (PMID 35417658)
- Acetylcysteine inhibits the reaction [[remdesivir affects reactive oxygen species metabolic process] which results in increased abundance of Reactive Oxygen Species], in Ovary, Cell Line, Tumor, Intracellular Space (PMID 35417658)
- remdesivir affects reactive oxygen species metabolic process, in Ovary, Cell Line, Tumor, Intracellular Space (PMID 35417658)
- [remdesivir affects reactive oxygen species metabolic process] which results in increased abundance of Reactive Oxygen Species, in Ovary, Cell Line, Tumor, Intracellular Space (PMID 35417658)
- remdesivir results in decreased viral genome replication, in Lung, Epithelial Cells, Cell Line (PMID 31924756)
- remdesivir results in decreased viral life cycle, in Lung, Epithelial Cells (PMID 29511076)
